Regulator: CAMK1
Type: protein
Organism: Homo sapiens
Identifier: Q14012
Protein name: Calcium/calmodulin-dependent protein kinase type 1

Targets:
1. CAMK1 up-regulates the activity of ARHGEF2 by phosphorylation at Thr103. PMID 28652571
2. CAMK1 up-regulates the activity of ATF1 by phosphorylation at Ser63. PMID 8663317
3. CAMK1 up-regulates the activity of CAMK1 by phosphorylation at Thr177. PMID 8253780
4. CAMK1 up-regulates the activity of CDKN1B by phosphorylation at Thr198, Thr157. PMID 23707388
5. CAMK1 up-regulates the activity of DNM1L by phosphorylation at Ser637. PMID 31063459
6. CAMK1 up-regulates the activity of GCM1 by phosphorylation at Ser47. PMID 21791615
7. CAMK1 up-regulates the activity of PPME1 by phosphorylation at Ser15. PMID 24841198
8. CAMK1 down-regulates HDAC5 by phosphorylation at Ser259, Ser498. PMID 11114197
9. CAMK1 down-regulates the activity of NOS1 by phosphorylation at Ser852. PMID 10400690
10. CAMK1 down-regulates NUMB by phosphorylation at Ser276. PMID 17022975
11. CAMK1 down-regulates the activity of PPME1 by phosphorylation at Ser15. PMID 24841198
12. CAMK1 down-regulates the activity of SYN1 by phosphorylation at Ser9. PMID 10571231
13. CAMK1 acts, with unknown effect, on EIF4G3 by phosphorylation at Ser1156. PMID 14507913
14. CAMK1 acts, with unknown effect, on KRT18 by phosphorylation at Ser53. PMID 7523419